MNXR136468: rbs_223

Reaction: D-3-hydroxy-acyl-ACP(n+2) (MNXM11262) = trans-Delta-enoyl-acyl-ACP(n+2) (MNXM9166) + H2O (WATER)
Not balanced or not checked.
Compounds:
- D-3-hydroxy-acyl-ACP(n+2) (MNXM11262; seedM:cpd16151)
- trans-Delta-enoyl-acyl-ACP(n+2) (MNXM9166; seedM:cpd16164)
- H2O (WATER; mnx:WATER), H2O, charge 0, SMILES [H]O[H]

The same reaction in each source database:
- ModelSEED rxn11083 (rbs_223): D-3-hydroxy-acyl-ACP(n+2) = H2O + trans-Delta-enoyl-acyl-ACP(n+2)
